EC 3.4.14.9: tripeptidyl-peptidase I (BRENDA) (part 1 of 3)
Reaction: Release of an N-terminal tripeptide from a polypeptide, but also has endopeptidase activity.
Class: Hydrolases > Acting on peptide bonds (peptidases) > Dipeptidyl-peptidases and tripeptidyl-peptidases
Synonyms: aminopeptidase, tripeptidyl, I, AO090166000084, CLN2, CLN2 protein, LPIC, lysosomal pepstatin insensitive protease, SedB, SedC, SedD, sedolisin B, sedolisin C, sedolisin D, TPP I, TPP-I, Tpp1, TPPI, tripeptidyl aminopeptidase, tripeptidyl aminopeptidase I, tripeptidyl peptidase, tripeptidyl peptidase 1, tripeptidyl peptidase I, tripeptidyl peptidase-I, tripeptidyl-peptidase 1, tripeptidyl-peptidase I

Protein in Homo sapiens: studied in [Page 1993, Golabek 2003, Kohan 2005, Steinfeld 2004, Oyama 2005, Golabek 2004, Golabek 2005, Tian 2006, Steinfeld 2006, Kyttaelae 2006, Golabek 2006, Leman 2006, Bessa 2008, Sondhi 2007, Chang 2008, Golabek 2008]; TPP1 (O14773) [Lin 2001, Walus 2005, Schroeder 2007, Pal 2009, Guhaniyogi 2009, Walus 2010, Kondo 2016, Sole-Domenech 2018]; TPP1 (O14773) (precursor) [Cabrera-Salazar 2007]
Natural substrates and products in Homo sapiens: involved in degradation of bone collagen [Page 1993]; classical late infantile neuronal ceroid lipofuscinosis is an autosomal recessive disease caused by mutations in the CLN2 gene resulting in functional defects of the gene product tripeptidyl-peptidase I. This disease is associated with a progressive neurodegenerative course beginning at the age of two years with developmental stagnation, finally leading to a complete loss of motor function, vision and speech by the age of 10 years [Steinfeld 2004]; amyloid-beta + H2O -> ? (AbetaCy3 peptides are released from the nanofibrils due to TPP1 activity) [Sole-Domenech 2018]
Substrates and products in Homo sapiens: Ala-Ala-Phe-7-amido-4-methylcoumarin + H2O -> Ala-Ala-Phe + 7-amino-4-methylcoumarin [Page 1993, Golabek 2003, Walus 2005, Oyama 2005, Tian 2006, Schroeder 2007, Chang 2008, Walus 2010]; Gly-Pro-Met 2-naphthylamide + H2O -> Gly-Pro-Met + 2-naphthylamine [Page 1993]; succinyl-Ala-Ala-Phe-7-amido-4-methylcoumarin, succinyl-Gly-Pro-Leu 4-methylcoumarin 7-amide, Gly-Pro-7-amido-4-methylcoumarin, Gly-7-amido-4-methylcoumarin, Pro-7-amido-4-methylcoumarin, Met-7-amido-4-methylcoumarin, Ala 7-amido-4-methylcoumarin, Phe-7-amido-4-methylcoumarin, or Leu-7-amido-4-methylcoumarin [Page 1993]; absolute requirement for unsubstituted amino-terminus [Page 1993]; synthetic collagen-like polypetides + H2O -> Gly-Pro-Xaa tripeptides [Page 1993]; the enzyme removes tripeptides from the free N-termini of small polypeptides and also shows a minor endoprotease activity [Golabek 2003]; Ala-Ala-Phe-p-nitrophenylalanyl-Arg-Leu + H2O -> Ala-Ala-Phe + p-nitrophenylalanyl-Arg-Leu [Oyama 2005]; Ala-Arg-Phe-p-nitrophenylalanyl-Arg-Leu + H2O -> Ala-Arg-Phe + p-nitrophenylalanyl-Arg-Leu [Oyama 2005]; Ala-Asp-Phe-p-nitrophenylalanyl-Arg-Leu + H2O -> Ala-Asp-Phe + p-nitrophenylalanyl-Arg-Leu [Oyama 2005]; Ala-His-Phe-p-nitrophenylalanyl-Arg-Leu + H2O -> Ala-His-Phe + p-nitrophenylalanyl-Arg-Leu [Oyama 2005]; Ala-Ser-Phe-p-nitrophenylalanyl-Arg-Leu + H2O -> Ala-Ser-Phe + p-nitrophenylalanyl-Arg-Leu [Oyama 2005]; Arg-Ala-Phe-p-nitrophenylalanyl-Arg-Leu + H2O -> Arg-Ala-Phe + p-nitrophenylalanyl-Arg-Leu [Oyama 2005]; Asp-Ala-Phe-p-nitrophenylalanyl-Arg-Leu + H2O -> Asp-Ala-Phe + p-nitrophenylalanyl-Arg-Leu [Oyama 2005]; His-Ala-Phe-p-nitrophenylalanyl-Arg-Leu + H2O -> His-Ala-Phe + p-nitrophenylalanyl-Arg-Leu [Oyama 2005]; Ser-Ala-Phe-p-nitrophenylalanyl-Arg-Leu + H2O -> Ser-Ala-Phe + p-nitrophenylalanyl-Arg-Leu [Oyama 2005]; Ala-Ala-Phe-7-amido-4-carbamoylmethylcoumarin + H2O -> Ala-Ala-Phe + 7-amino-4-carbamoylmethylcoumarin [Tian 2006]; Ala-Nle-Leu-7-amido-4-carbamoylmethylcoumarin + H2O -> Ala-Nle-Leu + 7-amino-4-carbamoylmethylcoumarin [Tian 2006]; Ala-Nle-Nle-7-amido-4-carbamoylmethylcoumarin + H2O -> Ala-Nle-Nle + 7-amino-4-carbamoylmethylcoumarin [Tian 2006]; Ala-Nva-Nle-7-amido-4-carbamoylmethylcoumarin + H2O -> Ala-Nva-Nle + 7-amino-4-carbamoylmethylcoumarin [Tian 2006]; Arg-Pro-Phe-7-amido-4-carbamoylmethylcoumarin + H2O -> Arg-Pro-Phe + 7-amino-4-carbamoylmethylcoumarin [Tian 2006]; determination of the substrate specificity of tripeptidyl-peptidase I using combinatorial peptide libraries and development of improved fluorogenic substrates [Tian 2006]
Substrates and products in Homo sapiens: [Ala-Ala-Phe]2-rhodamine 110 + H2O -> [Ala-Ala-Phe]2 + rhodamine 110 (specific substrate for determining TPP-I activity and intracellular localization in living cells) [Steinfeld 2006]; [Arg-Nle-Nle]2-rhodamine 110 + H2O -> [Ala-Ala-Phe]2 + rhodamine 110 (specific substrate for determining TPP-I activity and intracellular localization in living cells) [Steinfeld 2006]; Cholecystokinin + H2O -> ? [Kyttaelae 2006]; prefers Leu, Phe and Nle at the P1 position, whereas Asn, His, Lys, Arg, Ser, Val, Ile, Thr, Gly and Pro are highly unfavored in this position, showing less than 1% of the activity of the best substrates [Kyttaelae 2006]; Neuromedin B + H2O -> ? [Kyttaelae 2006]; TPP I acts preferentially on small, unstructured oligopeptides of less than 5 kDa [Golabek 2006]; subunit C of mitochondrial ATP synthase + H2O -> ? [Golabek 2006]; L-Ala-L-Ala-L-Phe-7-amido-4-methylcoumarin + H2O -> L-Ala-L-Ala-L-Phe + 7-amino-4-methylcoumarin [Golabek 2008, Pal 2009, Guhaniyogi 2009]; L-Arg-L-Nle-L-Nle-7-amido-4-methylcoumarin + H2O -> L-Arg-L-Nle-L-Nle + 7-amino-4-methylcoumarin [Guhaniyogi 2009]; epsilon-aminocaproyl-WFFIQ-[N-(2,4-dinitrophenyl)-ethylenediamine] + H2O -> epsilon-aminocaproyl-WF + FIQ-[N-(2,4-dinitrophenyl)-ethylenediamine] [Kondo 2016]; KWFFIQ-[N-(2,4-dinitrophenyl)-ethylenediamine] + H2O -> KWF + FIQ-[N-(2,4-dinitrophenyl)-ethylenediamine] [Kondo 2016]; RWFFIQ-[N-(2,4-dinitrophenyl)-ethylenediamine] + H2O -> RWF + FIQ-[N-(2,4-dinitrophenyl)-ethylenediamine] (FRET substrate) [Kondo 2016]; RWFVIQ-[N-(2,4-dinitrophenyl)-ethylenediamine] + H2O -> RWF + VIQ-[N-(2,4-dinitrophenyl)-ethylenediamine] [Kondo 2016]; amyloid-beta1-42 + H2O -> ? (the 34 Abeta end of the substrate shows integrated peak areas for peptide fragments 21-34, 22-34, and 23-34, indicative of cleavage after residue L34. The most abundant cleavages occur after residues Y10, G33, L34, and A30, and these cleavages occur more rapidly at pH 3.0 than at pH 4.5, consistent with endopeptidase activity. Peptides ending at residues E11, L17, F20, G37, and G38, are detected with lower abundances. At later times, the abundance of some of the peptides may decrease due to further proteolysis by TPP1. TPP1 can proteolyze monomeric Abeta1-42 efficiently at acidic pH) [Sole-Domenech 2018]
Metals and ions in Homo sapiens: Ca2+ (contains one Ca2+ ion) [Pal 2009]; Ca2+ (activating up to 0.1, inhibitory above) [Kondo 2016]; K+ (activating up to 0.1, inhibitory above) [Kondo 2016]; Na+ (activating up to 0.1, inhibitory above) [Kondo 2016]
Inhibitors (-) in Homo sapiens: 3,4-dichloroisocoumarin (weak) [Page 1993]; diethyldicarbonate [Page 1993]; diisopropylfluorophosphate (at high concentration) [Page 1993]; no inhibition by pepstatin; no inhibition: EDTA; no inhibition: Phe-Pro-Arg chloromethylketone, inhibitors of cysteine proteinases or metalloproteinases, iodoacetamide, trans-epoxysuccinyl-L-leucinamido(4-guanidino)butane (i.e. E-64), mercaptoethanol, bestatin, soybean trypsin inhibitor, phenylchloromethyl ketone [Page 1993]; p-tosyl-L-Lys chloromethyl ketone (weak) [Page 1993]; Phenyl-N-phenylphosphoamidochloridate (weak) [Page 1993]; phenylmethylsulfonyl fluoride (weak) [Page 1993]; 1,10-phenanthroline [Lin 2001]; 3,4-dichloroisocoumarin [Lin 2001]; Ala-Ala-Phe-CH2Cl [Lin 2001]; diisopropylfluorophosphate [Lin 2001]; acetylpepstatin (1 mM, 14% inhibition) [Oyama 2005]; Ala-Ala-Phe-chloromethylketone (0.1 mM, complete inhibition) [Oyama 2005]; chymostatin (1 mM, 47% inhibition) [Oyama 2005]; N-acetyl-Ile-Ala-phenylalaninal (1 mM, 88% inhibition) [Oyama 2005]; N-acetyl-Ile-Pro-phenylalaninal (1 mM, 38% inhibition) [Oyama 2005]; Tyrostatin (1 mM, 19% inhibition) [Oyama 2005]; Dextran sulfate (initially, as the glycosaminoglycan concentration progressed from 0 to about 100 ng/ml, the activity of TPP I falls down rapidly to reach a plateau with saturable inhibition at about 100 ng-0.1 mg/ml and then it gradually increases with increased glycosaminoglycan concentration. The maximal percent inhibition is 50%) [Golabek 2005]; heparin (initially, as the glycosaminoglycan concentration progressed from 0 to about 100 ng/ml, the activity of TPP I falls down rapidly to reach a plateau with saturable inhibition at about 100 ng-0.1 mg/ml and then it gradually increases with increased glycosaminoglycan concentration. The maximal percent inhibition is 50%) [Golabek 2005]; NaCl (2 M, pH 5.0, 22% decrease in TPP I activity) [Golabek 2005]; aminoethylbenzylsulfonyl fluoride [Golabek 2006]; resistant to inhibition by diisopropylfluorophosphate [Golabek 2006]; prosegment of tripeptidyl peptidase I (wild type prosegment of tripeptidyl peptidase I (176 amino acid residues) is a potent, slow-binding inhibitor of its parent enzyme with an overall inhibition constant in the low nanomolar range, in the presence of the prosegment (at 0.001 mM) leads from a significant to complete inhibition of TPP I activity at pH between 3.5 and 5.5 with IC 50 ranging from more than 0.016 mM to 0.000043 mM at pH from 3.5 to 5.5) [Golabek 2008]
Inhibitors (-) in Homo sapiens: Ac-RWFVIQ-[N-(2,4-dinitrophenyl)-ethylenediamine] [Kondo 2016]; Ca2+ (activating up to 0.1, inhibitory above) [Kondo 2016]; K+ (activating up to 0.1, inhibitory above) [Kondo 2016]; Na+ (activating up to 0.1, inhibitory above) [Kondo 2016]; Ala-Ala-Phe-chloromethylketone (AAF-CMK, inhibits both the endoproteolytic and tripeptidyl peptidase activities of TPP1) [Sole-Domenech 2018]
Ki in Homo sapiens: 0.0001581 mM for prosegment of tripeptidyl peptidase I (in sodium acetate buffer (50 mM, pH 5.0), 0.05% Triton X-100) [Golabek 2008]; 0.00065 mM for Ac-RWFVIQ-[N-(2,4-dinitrophenyl)-ethylenediamine] (pH 4.3, 37°C) [Kondo 2016]
IC50 in Homo sapiens: 0.0001292 mM for prosegment of tripeptidyl peptidase I (in sodium acetate buffer (50 mM, pH 5.0), 0.05% Triton X-100) [Golabek 2008]
KM in Homo sapiens: 0.076 mM for Ala-Ala-Phe-7-amido-4-methylcoumarin (pH 5.0, 37°C, mutant enzyme S475L) [Walus 2005]; 0.098 mM for Ala-Ala-Phe-7-amido-4-methylcoumarin (pH 5.0, 37°C, wild-type enzyme) [Walus 2005]; 0.105 mM for Ala-Ala-Phe-7-amido-4-methylcoumarin (pH 5.0, 37°C, mutant enzyme D276A) [Walus 2005]; 0.111 mM for Ala-Ala-Phe-7-amido-4-methylcoumarin (pH 5.0, 37°C, mutant enzyme D360A) [Walus 2005]; 0.118 mM for Ala-Ala-Phe-7-amido-4-methylcoumarin (pH 5.0, 37°C, mutant enzyme E272A) [Walus 2005]; 0.164 mM for Ala-Ala-Phe-7-amido-4-methylcoumarin (pH 5.0, 37°C, mutant enzyme D327A) [Walus 2005]; 0.00402 mM for Ala-Arg-Phe-p-nitrophenylalanyl-Arg-Leu (pH 4.0, 37°C, wild-type enzyme) [Oyama 2005]; 0.00509 mM for Ala-Asp-Phe-p-nitrophenylalanyl-Arg-Leu (pH 4.0, 37°C, wild-type enzyme) [Oyama 2005]; 0.0148 mM for Ala-Ala-Phe-p-nitrophenylalanyl-Arg-Leu (pH 4.0, 37°C, wild-type enzyme) [Oyama 2005]; 0.0193 mM for Arg-Ala-Phe-p-nitrophenylalanyl-Arg-Leu (pH 4.0, 37°C, wild-type enzyme) [Oyama 2005]; 0.0422 mM for Ala-His-Phe-p-nitrophenylalanyl-Arg-Leu (pH 4.0, 37°C, wild-type enzyme) [Oyama 2005]; 0.0483 mM for Ala-Ser-Phe-p-nitrophenylalanyl-Arg-Leu (pH 4.0, 37°C, wild-type enzyme) [Oyama 2005]; 0.108 mM for Ser-Ala-Phe-p-nitrophenylalanyl-Arg-Leu (pH 4.0, 37°C, wild-type enzyme) [Oyama 2005]; 0.11 mM for Asp-Ala-Phe-p-nitrophenylalanyl-Arg-Leu (pH 4.0, 37°C, wild-type enzyme) [Oyama 2005]; 0.123 mM for Ala-Arg-Phe-p-nitrophenylalanyl-Arg-Leu (pH 4.0, 37°C, mutant enzyme E77A) [Oyama 2005]; 0.167 mM for His-Ala-Phe-p-nitrophenylalanyl-Arg-Leu (pH 4.0, 37°C, wild-type enzyme) [Oyama 2005]; 0.028 mM for Ala-Nle-Leu-7-amido-4-carbamoylmethylcoumarin (pH 4.5, 30°C) [Tian 2006]; 0.03 mM for Ala-Nva-Nle-7-amido-4-carbamoylmethylcoumarin (pH 4.5, 30°C) [Tian 2006]; 0.037 mM for Ala-Nle-Nle-7-amido-4-carbamoylmethylcoumarin (pH 4.5, 30°C) [Tian 2006]; 0.054 mM for Arg-Pro-Phe-7-amido-4-carbamoylmethylcoumarin (pH 4.5, 30°C) [Tian 2006]; 0.188 mM for Ala-Ala-Phe-7-amido-4-methylcoumarin (pH 4.5, 30°C) [Tian 2006]; 0.233 mM for Ala-Ala-Phe-7-amido-4-carbamoylmethylcoumarin (pH 4.5, 30°C) [Tian 2006]; 0.00055 mM for RWFVIQ-[N-(2,4-dinitrophenyl)-ethylenediamine] (pH 4.3, 37°C) [Kondo 2016]; 0.0007 mM for RWFFIQ-[N-(2,4-dinitrophenyl)-ethylenediamine] (pH 4.3, 37°C) [Kondo 2016]; 0.0007 mM for KWFFIQ-[N-(2,4-dinitrophenyl)-ethylenediamine] (pH 4.3, 37°C) [Kondo 2016]
kcat in Homo sapiens: 0.04-1.97 s-1 for Ala-Ala-Phe-7-amido-4-methylcoumarin (pH 5.0, 37°C, mutant enzyme D276A) [Walus 2005]; 0.12 s-1 for Ala-Ala-Phe-7-amido-4-methylcoumarin (pH 5.0, 37°C, mutant enzyme S475L) [Walus 2005]; 1.52 s-1 for Ala-Ala-Phe-7-amido-4-methylcoumarin (pH 5.0, 37°C, mutant enzyme D360A) [Walus 2005]; 1.54 s-1 for Ala-Ala-Phe-7-amido-4-methylcoumarin (pH 5.0, 37°C, mutant enzyme E272A) [Walus 2005]; 3.22 s-1 for Ala-Ala-Phe-7-amido-4-methylcoumarin (pH 5.0, 37°C, wild-type enzyme) [Walus 2005]; 4.22 s-1 for Ala-Ala-Phe-7-amido-4-methylcoumarin (pH 5.0, 37°C, mutant enzyme D327A) [Walus 2005]; 9.36 s-1 for Ala-Ala-Phe-7-amido-4-methylcoumarin (pH 5.0, 37°C, mutant enzyme D276A) [Walus 2005]; 41.66 s-1 for Ala-Ala-Phe-7-amido-4-methylcoumarin (pH 5.0, 37°C, wild-type enzyme) [Walus 2005]; 0.0124 s-1 for Ala-Arg-Phe-p-nitrophenylalanyl-Arg-Leu (pH 4.0, 378°C, mutant enzyme E77A) [Oyama 2005]; 0.91 s-1 for Arg-Ala-Phe-p-nitrophenylalanyl-Arg-Leu (pH 4.0, 37°C, wild-type enzyme) [Oyama 2005]; 4.7 s-1 for Ser-Ala-Phe-p-nitrophenylalanyl-Arg-Leu (pH 4.0, 37°C, wild-type enzyme) [Oyama 2005]; 11 s-1 for Ala-Asp-Phe-p-nitrophenylalanyl-Arg-Leu (pH 4.0, 37°C, wild-type enzyme) [Oyama 2005]; 11.8 s-1 for Ala-Arg-Phe-p-nitrophenylalanyl-Arg-Leu (pH 4.0, 37°C, wild-type enzyme) [Oyama 2005]; 13.7 s-1 for His-Ala-Phe-p-nitrophenylalanyl-Arg-Leu (pH 4.0, 37°C, wild-type enzyme) [Oyama 2005]; 18.5 s-1 for Asp-Ala-Phe-p-nitrophenylalanyl-Arg-Leu (pH 4.0, 37°C, wild-type enzyme) [Oyama 2005]; 26.4 s-1 for Ala-His-Phe-p-nitrophenylalanyl-Arg-Leu (pH 4.0, 37°C, wild-type enzyme) [Oyama 2005]; 30.7 s-1 for Ala-Ser-Phe-p-nitrophenylalanyl-Arg-Leu (pH 4.0, 37°C, wild-type enzyme) [Oyama 2005]; 34.5 s-1 for Ala-Ala-Phe-p-nitrophenylalanyl-Arg-Leu (pH 4.0, 37°C, wild-type enzyme) [Oyama 2005]; 3.6 s-1 for Ala-Nle-Leu-7-amido-4-carbamoylmethylcoumarin (pH 4.5, 30°C) [Tian 2006]; 4.2 s-1 for Ala-Nle-Nle-7-amido-4-carbamoylmethylcoumarin (pH 4.5, 30°C) [Tian 2006]; 4.7 s-1 for Ala-Nva-Nle-7-amido-4-carbamoylmethylcoumarin (pH 4.5, 30°C) [Tian 2006]; 5.2 s-1 for Ala-Ala-Phe-7-amido-4-methylcoumarin (pH 4.5, 30°C) [Tian 2006]; 5.3 s-1 for Ala-Ala-Phe-7-amido-4-carbamoylmethylcoumarin (pH 4.5, 30°C) [Tian 2006]; 8.2 s-1 for Arg-Pro-Phe-7-amido-4-carbamoylmethylcoumarin (pH 4.5, 30°C) [Tian 2006]; 1.5 s-1 for RWFVIQ-[N-(2,4-dinitrophenyl)-ethylenediamine] (pH 4.3, 37°C) [Kondo 2016]; 2 s-1 for KWFFIQ-[N-(2,4-dinitrophenyl)-ethylenediamine] (pH 4.3, 37°C) [Kondo 2016]
kcat in Homo sapiens: 5.04 s-1 for RWFFIQ-[N-(2,4-dinitrophenyl)-ethylenediamine] (pH 4.3, 37°C) [Kondo 2016]
kcat/KM in Homo sapiens: 2727 mM-1 s-1 for RWFVIQ-[N-(2,4-dinitrophenyl)-ethylenediamine] (pH 4.3, 37°C) [Kondo 2016]; 2857 mM-1 s-1 for KWFFIQ-[N-(2,4-dinitrophenyl)-ethylenediamine] (pH 4.3, 37°C) [Kondo 2016]; 7200 mM-1 s-1 for RWFFIQ-[N-(2,4-dinitrophenyl)-ethylenediamine] (pH 4.3, 37°C) [Kondo 2016]
Function in Homo sapiens: molecular dynamics (MD) simulations are used to analyze the effects of each cleavage on beta-sheet and fibril stability of amyloid-beta, eight cleavage sites are selected to be simulated, namely after residues K16, F20, G33, L34, M35, V36, G38, and V40, stability of hydrogen bonds following selected TPP1 cleavages and peptide release from the fibril, molecular modeling, detailed overview [Sole-Domenech 2018]; physiological function (tripeptidyl peptidase 1 (TPP1) is a lysosomal serine protease, that possesses endopeptidase activity and cleaves peptides between hydrophobic residues. TPP1 is able to proteolyze fibrillar amyloid-beta efficiently. Mass spectrometry analysis of peptides released from fibrillar amyloid-beta digested with TPP1 reveals several endoproteolytic cleavages including some within beta-sheet regions that are important for fibril formation. These cleavages destabilize fibrillar beta-sheet structure. N-terminal tripeptidyl exopeptidase activity with a pH optimum of 5 that catalyzes the sequential release of tripeptides from the unsubstituted N termini of proteins) [Sole-Domenech 2018]
Localisation in Homo sapiens: lysosome [Page 1993, Lin 2001, Walus 2005, Steinfeld 2004, Golabek 2004, Steinfeld 2006, Kyttaelae 2006, Golabek 2006, Schroeder 2007, Bessa 2008, Cabrera-Salazar 2007, Sondhi 2007, Chang 2008, Guhaniyogi 2009, Walus 2010, Sole-Domenech 2018]; lysosome (the conversion of the proenzyme into the mature form takes place in lysosomal compartment) [Golabek 2003]; lysosome (microglial lysosomes) [Sole-Domenech 2018]
Source tissue in Homo sapiens: osteoclastoma cell (bone tumor) [Page 1993]; leukocyte [Kohan 2005, Bessa 2008]; saliva [Kohan 2005]; neuron (primary) [Steinfeld 2006]; brain [Golabek 2006, Chang 2008, Golabek 2008]; breast cancer cell [Golabek 2006]; heart [Golabek 2006]; lung fibroblast [Golabek 2006]; placenta [Golabek 2006, Schroeder 2007]; skin fibroblast [Bessa 2008]; microglia [Sole-Domenech 2018]
Post-translational modification in Homo sapiens: glycoprotein (all five potential N-glycosylation sites in the enzyme are utilized, some of its N-linked oligosaccharides are of the complex/hybrid type) [Golabek 2003]; proteolytic modification (the 68000 Da precursor polypeptide is converted to the mature enzyme of 48000 Da. Although tripeptidyl-peptidase I zymogen is capable of autoactivation in vitro, a serine protease that is sensitive to 4-(2-aminoethyl)-benzene-sulfonamide participates in processing of the proenzyme to the mature, active form in vivo) [Golabek 2003]; proteolytic modification (the protein is synthesized as an inactive zymogen that is autocatalytically converted to an active serine protease at acidic pH, removal of a 19-residue signal peptide) [Lin 2001]; proteolytic modification (TPP-I is synthesized as a 66000 Da inactive precursor consisting of a 195 residue prepro-peptide and 368 residue mature enzyme. Most of the precursor proteins are converted to a 46000 Da form by post-translational proteolysis) [Oyama 2005]; proteolytic modification (TPP I activity is not involved in the major proteolytic step leading to generation of the mature enzyme, indicating that autoactivation of human pro-TTP I in vitro occurs by intramolecular mechanisms) [Golabek 2004]; proteolytic modification (autoactivation of pro-TPP I is fully activated at pH 3.5 after only 15 min of activation in 50 mM sodium acetate buffer, independent of NaCl concentration. In presence of 1 M NaCl (but not 150 mM NaCl) significant activation also is observed at pH 4.0. Ionic strength affects the yield but not the rates or the mechanism of pro-TPP I activation in vitro) [Golabek 2005]; glycoprotein (TPP 1 is glycosylatd at most or all of five asparagin-linked glycosylation sites) [Kyttaelae 2006]; glycoprotein (proteolytic modification) [Golabek 2006]; glycoprotein (TPP1 requires at least partial glycosylation for in vitro autoprocessing and proteolytic activity) [Pal 2009]; glycoprotein [Guhaniyogi 2009]
Variants in Homo sapiens: D360A (lack of enzyme activity and processing) [Lin 2001]; D517A (lack of enzyme activity and processing) [Lin 2001]; S475 (inactive mutant enzyme) [Lin 2001]; D276A (kcat/Km is 21% of the wild-type value) [Walus 2005]; D327A (kcat/Km is 6% of the wild-type value) [Walus 2005]; D360A (kcat/Km is 3% of the wild-type value) [Walus 2005]; E272A (kcat/Km is 3% of the wild-type value) [Walus 2005]; S475L (kcat/Km is 0.4% of the wild-type value) [Walus 2005]; I287N (mutation is identified in patients with late infantile ceroid lipofuscinosis, enzyme shows 4.1% of wild-type enzyme when expressed in HEK cells, blocked processing to mature size peptidase leads to protein retention in the endoplasmic reticulum and rapid degradation in non-lysosomal compartments) [Steinfeld 2004]; N286S (mutation is identified in patients with late infantile ceroid lipofuscinosis, enzyme shows 5.8% of wild-type enzyme when expressed in HEK cells, blocked processing to mature size peptidase leads to protein retention in the endoplasmic reticulum and rapid degradation in non-lysosomal compartments) [Steinfeld 2004]; Q422H (mutation is identified in patients with late infantile ceroid lipofuscinosis, enzyme shows 4.7% of wild-type enzyme when expressed in HEK cells, blocked processing to mature size peptidase leads to protein retention in the endoplasmic reticulum and rapid degradation in non-lysosomal compartments) [Steinfeld 2004]; R127Q (mutation is identified in patients with late infantile ceroid lipofuscinosis, enzyme shows 74.3% of wild-type enzyme when expressed in HEK cells) [Steinfeld 2004]; R208X (mutation is identified in patients with late infantile ceroid lipofuscinosis, no detection of any translational product for the mutant) [Steinfeld 2004]; T353P (mutation is identified in patients with late infantile ceroid lipofuscinosis, enzyme shows 5.5% of wild-type enzyme when expressed in HEK cells, blocked processing to mature size peptidase leads to protein retention in the endoplasmic reticulum and rapid degradation in non-lysosomal compartments) [Steinfeld 2004]; D165A (inactive mutant) [Oyama 2005]; D81A (not expressed in Sf9 cells) [Oyama 2005]; E77A (very low activity with Ala-Arg-Phe-p-nitrophenylalanyl-Arg-Leu) [Oyama 2005]; S280A (inactive mutant) [Oyama 2005]; C365R (decreased activity) [Golabek 2006]; E343L (decreased activity) [Golabek 2006]; G284V (decreased activity) [Golabek 2006]; G77R (decreased activity) [Golabek 2006]; I287N (decreased activity) [Golabek 2006]
Variants in Homo sapiens: N286S (decreased activity) [Golabek 2006]; P202L (decreased activity) [Golabek 2006]; P544S (decreased activity) [Golabek 2006]; P544S (demonstrates a normal polypeptide pattern on Western blots, enzyme activity, and lysosomal localization) [Golabek 2006]; Q422H (decreased activity) [Golabek 2006]; R127Q (decreased activity) [Golabek 2006]; R127Q (demonstrates a normal polypeptide pattern on Western blots, enzyme activity, and lysosomal localization) [Golabek 2006]; R206C (decreased activity) [Golabek 2006]; R447H (decreased activity) [Golabek 2006]; S475L (inactive) [Golabek 2006]; S475L (decreased activity) [Golabek 2006]; V277M (decreased activity) [Golabek 2006]; G77R (the mutation is associated with classic late infantile neuronal ceroid lipofuscinosis) [Golabek 2008]; G284V (the mutation probably compromises the active center and results in loss of proteolytic activity) [Pal 2009]; G473R (the mutation probably compromises the active center and results in loss of proteolytic activity) [Pal 2009]; K428N (no apparent conformational destabilization is observed for the missense mutation) [Pal 2009]; N286S (the substitution results in loss of one glycosylation site, which leads to almost complete loss of protease activity) [Pal 2009]; Q248P (the mutation probably compromises the active center and results in loss of proteolytic activity) [Pal 2009]; R266Q (no apparent conformational destabilization is observed for the missense mutation) [Pal 2009]; S475L (the mutation probably compromises the active center and results in loss of proteolytic activity) [Pal 2009]; V216M (no apparent conformational destabilization is observed for the missense mutation) [Pal 2009]; V277M (the mutation probably compromises the active center and results in loss of proteolytic activity) [Pal 2009]; C365R (protein processing different from wild-type, mutant is not localized in lysosomes, intracellular trafficking of mutant is altered compared to wild-type, no enzymatic activity) [Walus 2010]; E343K (protein processing different from wild-type, mutant is not localized in lysosomes, intracellular trafficking of mutant is altered compared to wild-type, no enzymatic activity) [Walus 2010]; G284V (protein processing different from wild-type, mutant is not localized in lysosomes, intracellular trafficking of mutant is altered compared to wild-type, no enzymatic activity) [Walus 2010]; G77R (protein processing different from wild-type, mutant is not localized in lysosomes, intracellular trafficking of mutant is altered compared to wild-type, 1% of wild-type activity) [Walus 2010]
Variants in Homo sapiens: I287N (protein processing different from wild-type, mutant is not localized in lysosomes, intracellular trafficking of mutant is altered compared to wild-type, no enzymatic activity) [Walus 2010]; N286S (protein processing different from wild-type, mutant is not localized in lysosomes, intracellular trafficking of mutant is altered compared to wild-type, no enzymatic activity) [Walus 2010]; P202L (protein processing different from wild-type, mutant is not localized in lysosomes, intracellular trafficking of mutant is altered compared to wild-type, no enzymatic activity) [Walus 2010]; P544S (protein processing similar to wild-type, lysosomal localisation, 32.8% of wild-type activity) [Walus 2010]; Q442H (protein processing different from wild-type, mutant is not localized in lysosomes, intracellular trafficking of mutant is altered compared to wild-type, no enzymatic activity) [Walus 2010]; R127Q (protein processing similar to wild-type,lysosomal localization, 43% of wild-type activity) [Walus 2010]; R206C (protein processing different from wild-type, mutant is not localized in lysosomes, intracellular trafficking of mutant is altered compared to wild-type, 0.7% of wild-type activity) [Walus 2010]; R447H (protein processing different from wild-type, mutant is not localized in lysosomes, intracellular trafficking of mutant is altered compared to wild-type, 1.8% of wild-type activity) [Walus 2010]; S475L (protein processing similar to wild-type, lysosomal localization, no enzymatic activity) [Walus 2010]; V227M (protein processing different from wild-type, mutant is not localized in lysosomes, intracellular trafficking of mutant is altered compared to wild-type, no enzymatic activity) [Walus 2010]
Subunits in Homo sapiens: x * 48000, SDS-PAGE [Page 1993]; x * 46000, SDS-PAGE [Oyama 2005]
Molecular weight in Homo sapiens: 48000 Da (x * 48000, SDS-PAGE) [Page 1993]; 700000 Da (gel filtration in the absence or presence of 4 M urea) [Page 1993]; 46000 Da (x * 46000, SDS-PAGE) [Oyama 2005]; 46000 Da (mature protein, SDS-PAGE) [Kyttaelae 2006]; 66000 Da (immature protein, SDS-PAGE) [Kyttaelae 2006]; 48000 Da (mature enzyme, SDS-PAGE) [Golabek 2006]; 68000 Da (pro-enzyme, SDS-PAGE) [Golabek 2006]; 46000 Da (SDS-PAGE) [Schroeder 2007]; 22000 Da (TPP I prosegment, SDS-PAGE) [Golabek 2008]; 46000 Da (autoprocessed TPP1, SDS-PAGE) [Pal 2009]; 46000 Da (SDS-PAGE, processed form) [Walus 2010]; 68000 Da (SDS-PAGE, proenzyme) [Walus 2010]
pH optimum in Homo sapiens: 5-5.5 (hydrolysis of Gly-Pro-Met 2-naphthylamide or Ala-Ala-Phe 4-methylcoumarin 7-amide) [Page 1993]; 4.5-5 (hydrolysis of Ala-Ala-Phe-7-amido-4-methylcoumarin) [Lin 2001]; 4 [Oyama 2005]; 3.5 (assay at) [Walus 2010]; 3 (endopeptidase) [Sole-Domenech 2018]; 5 (N-terminal tripeptidyl exopeptidase) [Sole-Domenech 2018]
pH range in Homo sapiens: 3-8 (about half-maximal activity at pH 3 and 8, hydrolysis of Gly-Pro-Met 2-naphthylamide) [Page 1993]; 3.5-6.5 (about half-maximal activity at pH 3.5 and 6.5, hydrolysis of Ala-Ala-Phe 4-methylcoumarin 7-amide) [Page 1993]; 4-5.5 (about 55% of maximal activity at pH 4.0 and at pH 5.5, hydrolysis of Ala-Ala-Phe-7-amido-4-methylcoumarin) [Lin 2001]; 3-4.8 (pH 3.0: about 30% of maximal activity, pH 4.8: about 50% of maximal activity) [Oyama 2005]; 2-5 [Golabek 2006]; 3-4.5 (higher endopeptidase activity at pH 3.0 compared to pH 4.5) [Sole-Domenech 2018]
Temperature optimum in Homo sapiens: 37 °C (assay at) [Walus 2010, Sole-Domenech 2018]
pH stability in Homo sapiens: 2.5-5 (stable) [Oyama 2005]; 7.4 (37°C, half-life: of mature enzyme in absence of heparin is 2.5 min, of mature enzyme in presence of heparin is 21.5 min) [Golabek 2005]; 3 (has weak endoproteolytic activity at pH 3) [Kyttaelae 2006]; 2-5 (optimal activation occurs in the range pH 3.0-4.0, the proteolytic processing takes place in a wider pH range (2.0-5.0), at pH 3.0 and lower, TPP I is quickly inactivated, whereas the polypeptide generated at higher pH (4.5-5.0) possesses 6- and 13-aa N-terminal extensions and is inactive, the enzyme is unstable at alkaline and neutral pH) [Golabek 2006]; 3.5 (TPP I is an acidic protease that is quickly inactivated under alkaline pH conditions, in the absence of prosegment, the enzyme is quickly denatured with a rate constant of around 0.107/min, amounting to a half-life of 6.472 min, whereas in the presence of the prosegment, the inactivation rate is reduced to about 0.035/min, and approximately 84% of the activity is preserved after over 2 h of incubation) [Golabek 2008]
Thermal stability in Homo sapiens: binding to glycosaminoglycans improves the thermal stability of TPP I [Golabek 2005]
Stability in Homo sapiens: glycosyminoglycans protect against alkaline pH-induced denaturation [Golabek 2005]
Storage in Homo sapiens: -20°C, purified pro-TPP I is stable in 50 mM Tris buffer in 50% glycerol [Golabek 2004]
Crystal structure in Homo sapiens: fully-glycosylated TPP1 precursor, hanging drop vapour diffusion method, using 7% PEG4000, 0.02 M zinc sulfate, 0.1 M sodium acetate, pH 5.0, and 0.1 M ammonium sulfate [Pal 2009]; deglycosylated inactive proenzyme pro-TPP1, hanging drop vapour diffusion method, using 0.1 M citrate, 4-7% polyethylene glycol 6000, at pH 5.0 [Guhaniyogi 2009]

References:
[Page 1993] Page, A.E.; Fuller, K.; Chambers, T.J.; Warburton, M.J. Purification and characterization of a tripeptidyl peptidase I from human osteoclastomas: evidence for its role in bone resorption (1993), Arch. Biochem. Biophys., 306, 354-359.
[Golabek 2003] Golabek, A.A.; Kida, E.; Walus, M.; Wujek, P.; Mehta, P.; Wisniewski, K.E. Biosynthesis, glycosylation, and enzymatic processing in vivo of human tripeptidyl-peptidase I (2003), J. Biol. Chem., 278, 7135-7145.
[Lin 2001] Lin, L.; Sohar, I.; Lackland, H.; Lobel, P. The human CLN2 protein/tripeptidyl-peptidase I is a serine protease that autoactivates at acidic pH (2001), J. Biol. Chem., 276, 2249-2255.
[Kohan 2005] Kohan, R.; Noher de Halac, I.; Anzolini, V.T.; Cismondi, A.; Oller Ramirez, A.M.; Capra, A.P.; Dodelson de Kremer, R. Palmitoyl protein thioesterase 1 (PPT1) and tripeptidyl peptidase-I (TPP-I) are expressed in the human saliva. A reliable and non-invasive source for the diagnosis of infantile (CLN1) and late infantile (CLN2) neuronal ceroid lipofuscinoses (2005), Clin. Biochem., 38, 492-494.
[Walus 2005] Walus, M.; Kida, E.; Wisniewski, K.E.; Golabek, A.A. Ser475, Glu272, Asp276, Asp327, and Asp360 are involved in catalytic activity of human tripeptidyl-peptidase I (2005), FEBS Lett., 579, 1383-1388.
[Steinfeld 2004] Steinfeld, R.; Steinke, H.B.; Isbrandt, D.; Kohlschuetter, A.; Gaertner, J. Mutations in classical late infantile neuronal ceroid lipofuscinosis disrupt transport of tripeptidyl-peptidase I to lysosomes (2004), Hum. Mol. Genet., 13, 2483-2491.
[Oyama 2005] Oyama, H.; Fujisawa, T.; Suzuki, T.; Dunn, B.M.; Wlodawer, A.; Oda, K. Catalytic residues and substrate specificity of recombinant human tripeptidyl peptidase I (CLN2) (2005), J. Biochem., 138, 127-134.
[Golabek 2004] Golabek, A.A.; Wujek, P.; Walus, M.; Bieler, S.; Soto, C.; Wisniewski, K.E.; Kida, E. Maturation of human tripeptidyl-peptidase I in vitro (2004), J. Biol. Chem., 279, 31058-31067.
[Golabek 2005] Golabek, A.A.; Walus, M.; Wisniewski, K.E.; Kida, E. Glycosaminoglycans modulate activation, activity, and stability of tripeptidyl-peptidase I in vitro and in vivo (2005), J. Biol. Chem., 280, 7550-7561.
[Tian 2006] Tian, Y.; Sohar, I.; Taylor, J.W.; Lobel, P. Determination of the substrate specificity of tripeptidyl-peptidase I using combinatorial peptide libraries and development of improved fluorogenic substrates (2006), J. Biol. Chem., 281, 6559-6572.
[Steinfeld 2006] Steinfeld, R.; Fuhrmann, J.C.; Gaertner, J. Detection of tripeptidyl peptidase I activity in living cells by fluorogenic substrates (2006), J. Histochem. Cytochem., 54, 991-996.
[Kyttaelae 2006] Kyttaelae, A.; Lahtinen, U.; Braulke, T.; Hofmann, S.L. Functional biology of the neuronal ceroid lipofuscinoses (NCL) proteins (2006), Biochim. Biophys. Acta, 1762, 920-933.
[Golabek 2006] Golabek, A.A.; Kida, E. Tripeptidyl-peptidase I in health and disease (2006), Biol. Chem., 387, 1091-1099.
[Schroeder 2007] Schroeder, B.; Elsaesser, H.P.; Schmidt, B.; Hasilik, A. Characterisation of lipofuscin-like lysosomal inclusion bodies from human placenta (2007), FEBS Lett., 581, 102-108.
[Leman 2006] Leman, A.R.; Polochock, S.; Mole, S.E.; Pearce, D.A.; Rothberg, P.G. Homogeneous PCR nucleobase quenching assays to detect four mutations that cause neuronal ceroid lipofuscinosis: T75P and R151X in CLN1, and IVS5-1G>C and R208X in CLN2 (2006), J. Neurosci. Methods, 157, 124-131.
[Bessa 2008] Bessa, C.; Teixeira, C.A.; Dias, A.; Alves, M.; Rocha, S.; Lacerda, L.; Loureiro, L.; Guimaraes, A.; Ribeiro, M.G. CLN2/TPP1 deficiency: the novel mutation IVS7-10A>G causes intron retention and is associated with a mild disease phenotype (2008), Mol. Genet. Metab., 93, 66-73.
[Cabrera-Salazar 2007] Cabrera-Salazar, M.A.; Roskelley, E.M.; Bu, J.; Hodges, B.L.; Yew, N.; Dodge, J.C.; Shihabuddin, L.S.; Sohar, I.; Sleat, D.E.; Scheule, R.K.; Davidson, B.L.; Cheng, S.H.; Lobel, P.; Passini, M.A. Timing of therapeutic intervention determines functional and survival outcomes in a mouse model of late infantile batten disease (2007), Mol. Ther., 15, 1782-1788.
[Sondhi 2007] Sondhi, D.; Hackett, N.R.; Peterson, D.A.; Stratton, J.; Baad, M.; Travis, K.M.; Wilson, J.M.; Crystal, R.G. Enhanced survival of the LINCL mouse following CLN2 gene transfer using the rh.10 rhesus macaque-derived adeno-associated virus vector (2007), Mol. Ther., 15, 481-491.
[Chang 2008] Chang, M.; Cooper, J.D.; Sleat, D.E.; Cheng, S.H.; Dodge, J.C.; Passini, M.A.; Lobel, P.; Davidson, B.L. Intraventricular enzyme replacement improves disease phenotypes in a mouse model of late infantile neuronal ceroid lipofuscinosis (2008), Mol. Ther., 16, 649-656.
[Golabek 2008] Golabek, A.A.; Dolzhanskaya, N.; Walus, M.; Wisniewski, K.E.; Kida, E. Prosegment of tripeptidyl peptidase I is a potent, slow-binding inhibitor of its cognate enzyme (2008), J. Biol. Chem., 283, 16497-16504.
[Pal 2009] Pal, A.; Kraetzner, R.; Gruene, T.; Grapp, M.; Schreiber, K.; Gronborg, M.; Urlaub, H.; Becker, S.; Asif, A.R.; Gaertner, J.; Sheldrick, G.M.; Steinfeld, R. Structure of tripeptidyl-peptidase I provides insight into the molecular basis of late infantile neuronal ceroid lipofuscinosis (2009), J. Biol. Chem., 284, 3976-3984.
[Guhaniyogi 2009] Guhaniyogi, J.; Sohar, I.; Das, K.; Stock, A.M.; Lobel, P. Crystal structure and autoactivation pathway of the precursor form of human tripeptidyl-peptidase 1, the enzyme deficient in late infantile ceroid lipofuscinosis (2009), J. Biol. Chem., 284, 3985-3997.
[Walus 2010] Walus, M.; Kida, E.; Golabek, A.A. Functional consequences and rescue potential of pathogenic missense mutations in tripeptidyl peptidase I (2010), Hum. Mutat., 31, 710-721.
[Kondo 2016] Kondo, M.Y.; Gouvea, I.E.; Okamoto, D.N.; Santos, J.A.; Souccar, C.; Oda, K.; Juliano, L.; Juliano, M.A. Analysis of catalytic properties of tripeptidyl peptidase I (TTP-I), a serine carboxyl lysosomal protease, and its detection in tissue extracts using selective FRET peptide substrate (2016), Peptides, 76, 80-86 .
[Sole-Domenech 2018] Sole-Domenech, S.; Rojas, A.V.; Maisuradze, G.G.; Scheraga, H.A.; Lobel, P.; Maxfield, F.R. Lysosomal enzyme tripeptidyl peptidase 1 destabilizes fibrillar Abeta by multiple endoproteolytic cleavages within the beta-sheet domain (2018), Proc. Natl. Acad. Sci. USA, 115, 1493-1498 .